Reaction: 1,2-Diacyl-sn-glycerol(16:0/20:5(5Z,8Z,11Z,14Z,17Z)) (MNXM1091517) + Phosphatidylethanolamine(16:1(9Z)/22:6(4Z,7Z,10Z,13Z,16Z,19Z)) (MNXM1093864) = Triacylglycerol (16:0/20:5(5Z,8Z,11Z,14Z,17Z)/22:6(4Z,7Z,10Z,13Z,16Z,19Z)) (MNXM1094185) + a 1-acyl-sn-glycero-3-phosphoethanolamine (n-C16:1) (MNXM6601)
Not balanced or not checked.
Compounds:
- 1,2-Diacyl-sn-glycerol(16:0/20:5(5Z,8Z,11Z,14Z,17Z)) (MNXM1091517; biggM:12dgr160205n3)
- Phosphatidylethanolamine(16:1(9Z)/22:6(4Z,7Z,10Z,13Z,16Z,19Z)) (MNXM1093864; biggM:pe1619Z226n3)
- Triacylglycerol (16:0/20:5(5Z,8Z,11Z,14Z,17Z)/22:6(4Z,7Z,10Z,13Z,16Z,19Z)) (MNXM1094185; biggM:tag160205n3226n3)
- a 1-acyl-sn-glycero-3-phosphoethanolamine (n-C16:1) (MNXM6601; metacycM:CPD0-2151), C21H42NO7P, charge 0, SMILES CCCCCCCCC=CCCCCCC(=O)OC[C@@H](O)COP(=O)([O-])OCC[NH3+]

The same reaction in each source database:
- BiGG: 1-Acyl-sn-glycero-3-phosphoethanolamine (n-C16:1) + Triacylglycerol (16:0/20:5(5Z,8Z,11Z,14Z,17Z)/22:6(4Z,7Z,10Z,13Z,16Z,19Z)) = 1,2-Diacyl-sn-glycerol(16:0/20:5(5Z,8Z,11Z,14Z,17Z)) + Phosphatidylethanolamine(16:1(9Z)/22:6(4Z,7Z,10Z,13Z,16Z,19Z))

Names: Phospholipid: diacylglycerol acyltransferase (16:0/20:5(5Z,8Z,11Z,14Z,17Z)/22:6(4Z,7Z,10Z,13Z,16Z,19Z))

Source identifiers: BiGG PLDAGAT_PALM_EPA_DHA_PE_11_c
MetaNetX MNXR161909
